Drug: Medronate disodium (USAN)
KEGG drug D04886

[Properties]
Formula: CH4O6P2. 2Na
Exact mass: 219.9279
Mol weight: 219.97

[Efficacy]
Diagnostic aid (bone imaging)

[Class]
Musculo-skeletal system agent
DG03232  Osteoporosis agent
DG01600  Bisphosphonate

[Classification]
Drug groups > Musculo-skeletal system agent > DG03232  Osteoporosis agent > DG01600  Bisphosphonate > DG01599  Medronic acid

[Comment]
Bisphosphonate
Chemical structure group: DG01599

[Cross-references]
CAS: 25681-89-4
PubChem: 47206650
LigandBox: D04886
J-GLOBAL: J20.715B
